Reaction: methylamine (MNXM255) + a [Co(I) methylamine-specific corrinoid protein] (MNXM8886) = NH4(+) (MNXM729302)
Not balanced or not checked.
Compounds:
- methylamine (MNXM255; chebi:59338), CH6N, charge 1, SMILES [H]C([H])([H])[N+]([H])([H])[H]
- a [Co(I) methylamine-specific corrinoid protein] (MNXM8886; metacycM:MtmC-Proteins), C54H79CoN14O9*2, charge 0, SMILES [*]N[C@@H](CC1=CNC=[N+]1[Co-4]123N4C5=C(C)C6=[N+]1C(=CC1=[N+]2C(=C(C)C2=[N+]3[C@@](C)([C@H]4[C@H](CC(N)=O)[C@@]5(C)CCC(=O)NC[C@@H](C)O)[C@@](C)(CC(N)=O)[C@@H]2CCC(N)=O)[C@@](C)(CC(N)=O)[C@@H]1CCC(N)=O)C(C)(C)[C@@H]6CCC(N)=O)C([*])=O
- NH4(+) (MNXM729302; chebi:28938), H4N, charge 1, SMILES [H][N+]([H])([H])[H]

The same reaction in each source database:
- ModelSEED: H+ + Methanamine + MtmC-Proteins = NH3

Names: [methylamine--corrinoid protein] Co-methyltransferase
EC numbers: 2.1.1.248 ([methylamine--corrinoid protein] Co-methyltransferase)
Source identifiers: ModelSEED rxn44637
MetaNetX MNXR185842
